m6A modifications in fetal hematopoiesis and HSC maintenance
N6-methyladenosine and its epitranscriptomic effects on hematopoietic stem cell regulation and leukemogenesis. Kao-Jung Chang, et al. Mol Med. 2024;30(NA). PMC11536562, F3

m6A modifications in fetal hematopoiesis and HSC maintenance. A Mammalian HSCs are first formed in the aorta-gonad-mesonephros (AGM) region from hemogenic endothelial cells (HECs) as a result of the trans-differentiation process of endothelial-to-hematopoietic transition (EHT). Due to interactions with different readers, m6A-modified transcripts contribute to EHT by promoting pro-EHT, meanwhile suppressing anti-EHT programs. B Nascent fetal HSCs migrate to the fetal liver, undergoing rapid and drastic proliferation. (C) Adult HSCs are maintained in the niche microenvironment of the bone marrow. The schematics of the principal m6A-regulated pathways occurring at these sites are shown in the bottom panel

Automatic matches of the figure's words to Homo sapiens gene names (unchecked): MICE, YTHDF2, METTL3, YTHDC1, NOTCH1, SOX17, RUNX1, GATA2, RNASEL, MCL1, BCL2, BAD, BAX, STAT1, MYC, NR4A2, BMI1, FZD1, MAPK3, AKT2
